MNXR104137: reaction in the MetaNetX namespace

Reaction: 4 CMP + S4l3n3l4fn4m2masn = 4 CMP-N-acetyl-beta-neuraminate + L3n3l4fn4m2masn
Not balanced or not checked.
Compounds:
- CMP (MNXM1103302; chebi:60377), C9H12N3O8P, charge -2, SMILES NC1=NC(=O)N([C@@H]2O[C@H](COP(=O)([O-])[O-])[C@@H](O)[C@H]2O)C=C1
- S4l3n3l4fn4m2masn (MNXM165138; biggM:s4l3n3l4fn4m2masn)
- CMP-N-acetyl-beta-neuraminate (MNXM1103953; chebi:57812), C20H29N4O16P, charge -2, SMILES CC(=O)N[C@H]1[C@H]([C@H](O)[C@H](O)CO)O[C@](OP(=O)([O-])OC[C@H]2O[C@@H](N3C=CC(N)=NC3=O)[C@H](O)[C@@H]2O)(C(=O)[O-])C[C@@H]1O
- L3n3l4fn4m2masn (MNXM164881; biggM:l3n3l4fn4m2masn)

The same reaction in each source database:
- BiGG S23TN21g: 4 H+ + 4 CMP C9H12N3O8P + S4l3n3l4fn4m2masn[g] = 4 CMP-N-acetylneuraminate + L3n3l4fn4m2masn[g]
